Caption: The biosynthetic pathway of neomycin B. NeoC: 2-deoxy-scyllo-inosose (2DOI) synthase; NeoS: 2DOI aminotransferase; NeoE: 2-deoxy-scyllo-inosamine dehydrogenase; NeoB: 6′-oxoparomamine aminotransferase; NeoN: neomycin C 5‴-epimerase.
Paper: Improved Neomycin Sulfate Potency in Streptomyces fradiae Using Atmospheric and Room Temperature Plasma (ARTP) Mutagenesis and Fermentation Medium Optimization. Fei Yu, et al. Microorganisms. 2022 Jan;10(1):94. PMC8780280, F7
Pathway figure: Improved Neomycin Sulfate Potency in Streptomyces fradiae Using Atmospheric and Room Temperature Plasma (ARTP) Mutagenesis and Fermentation Medium Optimization
